Automatic matches of the figure's words to Homo sapiens gene names (unchecked): TLR4, NDRG2, PECAM1

Caption: Potential mechanisms of intestinal ischemia/reperfusion (I/R)-induced acute lung injury (ALI) in preoperative acute aortic dissection (AAD) patients. The systemic hypoperfusion associated with AAD, particularly when the dissection involves celiac artery (CA), superior mesenteric artery (SMA), and inferior mesenteric artery (IMA), contributes to intestinal I/R injury. Subsequently, the occurrence of ALI may be induced through synergistic interactions among the following pathways. (1) Gut-lung inflammatory axis: Intestinal I/R triggers endotoxin-mediated Toll-like receptor 4 (TLR4)/nuclear factor kappa-B (NF-κB) activation, driving systemic inflammation (SIR) and pulmonary endothelial apoptosis via N-Myc downstream-regulated gene 2 (NDRG2) downregulation, with concomitant coagulation cascade amplification. (2) Microbiota-metabolite interplay: Dysbiosis-induced succinate accumulation promotes alveolar macrophage polarization through succinate receptor 1 (SUCNR1)-dependent phosphatidylinositol 3-kinase (PI3K)/AKT kinase (AKT)/hypoxia-inducible factor 1-α (HIF-1α) signaling, exacerbating lung injury. (3) Lymphatic mediation: Mesenteric lymph transports key mediators to the lung, including eicosanoids leukotriene B4 (LTB4) and thromboxane B2 (TXB2), as well as cytokines interleukin-1β (IL-1β) and vascular endothelial growth factor (VEGF). These mediators upregulate adhesion molecules E-selectin and platelet endothelial cell adhesion molecule-1 (PECAM-1), promoting vascular hyperpermeability and platelet activation. Circulating lymph upregulates neutrophil cluster of differentiation 11b (CD11b) and pro-inflammatory mediators, inducing pulmonary microvascular hyperpermeability and neutrophilic infiltration. (4) Epithelial ferroptosis: Nuclear factor erythroid 2-related factor 2 (Nrf2)-regulated ferroptosis in alveolar epithelial type II cells (AT2 cell) contributes to pulmonary barrier dysfunction
Paper: Acute aortic dissection-induced acute respiratory distress syndrome: pathogenesis and clinical implications. Wen-jun Zhou, et al. Front Cardiovasc Med. 2025 Nov 21;12(NA). PMC12679279, F3
Pathway figure: Mechanisms of intestinal ischemia/reperfusion (I/R)-induced acute lung injury (ALI) in preoperative acute aortic dissection (AAD) patients
